Organism: Salmonella arizonae (strain ATCC BAA-731 / CDC346-86 / RSK2980)

Sub-pathway: L-leucine from 3-methyl-2-oxobutanoate
Step 1 of 4: 2-isopropylmalate synthase, gene leuA (SARI_02889), UniProt A9MQD8, EC 2.3.3.13
  3-methyl-2-oxobutanoate + acetyl-CoA + H2O = (2S)-2-isopropylmalate + CoA + H(+) [RHEA:21524]
  Cofactors: Mn(2+)
  Location: Cytoplasm
  Evidence for the pathway: by sequence model
Step 2 of 4: 3-isopropylmalate dehydratase large subunit, gene leuC (SARI_02891), UniProt A9MQE0, EC 4.2.1.33
  (2R,3S)-3-isopropylmalate = (2S)-2-isopropylmalate [RHEA:32287]
  Cofactors: [4Fe-4S] cluster
  Evidence for the pathway: by sequence model
Step 2 of 4: 3-isopropylmalate dehydratase small subunit, gene leuD (SARI_02892), UniProt A9MQE1, EC 4.2.1.33
  (2R,3S)-3-isopropylmalate = (2S)-2-isopropylmalate [RHEA:32287]
  Function: Catalyzes the isomerization between 2-isopropylmalate and 3-isopropylmalate, via the formation of 2-isopropylmaleate.
  Evidence for the pathway: by sequence model

Pathway: L-leucine biosynthesis (amino-acid biosynthesis) in Salmonella arizonae (strain ATCC BAA-731 / CDC346-86 / RSK2980).
